Organism: Homo sapiens
EC: 1.1.1.-; 1.1.1.181

Function
The 3-beta-HSD enzymatic system plays a crucial role in the biosynthesis of all classes of hormonal steroids. HSD VII is active against four 7-alpha-hydroxylated sterols. Does not metabolize several different C(19/21) steroids as substrates. Involved in bile acid synthesis.

Reactions catalysed
7a-Hydroxycholesterol + NAD => 7a-Hydroxy-cholestene-3-one + NADH
7-a,27-Dihydroxycholesterol + NADP => 7 α,26-Dihydroxy-4-cholesten-3-one + NADPH
3β,7α-Dihydroxy-5-cholestenoate + NAD => 7α-Hydroxy-3-oxo-4-cholestenoate + NADH

Enzyme or complex: 3 beta-hydroxysteroid dehydrogenase type 7 (HSD3B7, UniProt Q9H2F3)